Compound: Sulfur dioxide
KEGG compound C09306

Properties
Formula: SO2
Exact mass: 63.9619
Mol weight: 64.07

Reactions
3-Sulfino-L-alanine <=> L-Alanine + Sulfur dioxide (R00863, EC 4.1.1.12)

Pathways
Cysteine and methionine metabolism (map00270)
Metabolic pathways (map01100)
Sulfur cycle (map01320)

Comment
Same as: D05961

Cross-references
CAS: 7446-09-5
PubChem: 11497
ChEBI: 18422
PDB-CCD: SO2[PDBj]
J-GLOBAL: J3.737K
